Pathway: L-arginine biosynthesis
Organism: Pyricularia oryzae (strain 70-15 / ATCC MYA-4617 / FGSC 8958) (Rice blast fungus) (Magnaporthe oryzae)

Class: Amino-acid biosynthesis

Sub-pathway: L-ornithine and N-acetyl-L-glutamate from L-glutamate and N(2)-acetyl-L-ornithine (cyclic)
Step 1 of 1: Arginine biosynthesis bifunctional protein ArgJ, mitochondrial, gene MGG_04210, UniProt A4R5F6, EC 2.3.1.35, 2.3.1.1
  N(2)-acetyl-L-ornithine + L-glutamate = N-acetyl-L-glutamate + L-ornithine [RHEA:15349]
  L-glutamate + acetyl-CoA = N-acetyl-L-glutamate + CoA + H(+) [RHEA:24292]
  Location: Mitochondrion matrix
  Evidence for the pathway: by sequence model

Sub-pathway: N(2)-acetyl-L-ornithine from L-glutamate
Step 1 of 4: Amino-acid acetyltransferase, mitochondrial, gene ARG2, UniProt A4RKF7, EC 2.3.1.1
  L-glutamate + acetyl-CoA = N-acetyl-L-glutamate + CoA + H(+) [RHEA:24292]
  Location: Mitochondrion
Step 1 of 4: Arginine biosynthesis bifunctional protein ArgJ, mitochondrial, gene MGG_04210, UniProt A4R5F6, EC 2.3.1.35, 2.3.1.1
  N(2)-acetyl-L-ornithine + L-glutamate = N-acetyl-L-glutamate + L-ornithine [RHEA:15349]
  L-glutamate + acetyl-CoA = N-acetyl-L-glutamate + CoA + H(+) [RHEA:24292]
  Location: Mitochondrion matrix
  Evidence for the pathway: by sequence model
